Poly G
Rattus norvegicus, Comparative Toxicogenomics Database, MeSH D011068

Interactions in context:
- Poly G inhibits the reaction [Particulate Matter results in increased expression of ACTA2 mRNA] (PMID 30391304)
- Poly G inhibits the reaction [Particulate Matter results in increased expression of ACTA2 protein] (PMID 30391304)
- Poly G inhibits the reaction [Silicon Dioxide results in increased expression of ACTA2 mRNA] (PMID 30391304, 31028789)
- Poly G inhibits the reaction [Silicon Dioxide results in increased expression of ACTA2 protein] (PMID 30391304, 31028789)
- Poly G inhibits the reaction [Silicon Dioxide results in increased expression of ATF6 protein] (PMID 31028789)
- [Poly G co-treated with Silicon Dioxide] results in decreased expression of BNIP3 mRNA (PMID 38523403)
- Poly G inhibits the reaction [Silicon Dioxide results in decreased expression of BNIP3L mRNA] (PMID 38523403)
- Poly G inhibits the reaction [Silicon Dioxide results in increased expression of CASP12 protein] (PMID 31028789)
- Poly G inhibits the reaction [Particulate Matter results in decreased expression of CDH1 mRNA] (PMID 30391304)
- Poly G inhibits the reaction [Particulate Matter results in decreased expression of CDH1 protein] (PMID 30391304)
- Poly G inhibits the reaction [Silicon Dioxide results in decreased expression of CDH1 mRNA] (PMID 30391304, 31028789)
- Poly G inhibits the reaction [Silicon Dioxide results in decreased expression of CDH1 protein] (PMID 30391304, 31028789, 38523403)
- Poly G inhibits the reaction [Particulate Matter results in increased expression of COL1A1 mRNA] (PMID 30391304)
- Poly G inhibits the reaction [Silicon Dioxide results in increased expression of COL1A1 mRNA] (PMID 30391304, 31028789)
- Poly G inhibits the reaction [Silicon Dioxide results in increased expression of COL1A1 protein] (PMID 38523403)
- Poly G inhibits the reaction [Particulate Matter results in increased expression of COL3A1 mRNA] (PMID 30391304)
- Poly G inhibits the reaction [Silicon Dioxide results in increased expression of COL3A1 mRNA] (PMID 30391304, 31028789)
- Poly G inhibits the reaction [Silicon Dioxide results in increased expression of COL3A1 protein] (PMID 38523403)
- Poly G inhibits the reaction [Silicon Dioxide results in decreased expression of COX1 protein] (PMID 38523403)
- Poly G inhibits the reaction [Silicon Dioxide results in increased expression of DDIT3 protein] (PMID 31028789)
- [Poly G co-treated with Silicon Dioxide] results in increased expression of DNM1L protein (PMID 38523403)
- Poly G inhibits the reaction [Silicon Dioxide results in increased expression of ERN1 protein] (PMID 31028789)
- Poly G inhibits the reaction [Silicon Dioxide results in increased expression of HSPA5 protein] (PMID 31028789)
- Poly G inhibits the reaction [Particulate Matter results in increased expression of MARCO protein] (PMID 30391304)
- Poly G inhibits the reaction [Silicon Dioxide results in increased expression of MARCO protein] (PMID 30391304, 31028789, 38523403)
- Poly G inhibits the reaction [Silicon Dioxide results in decreased expression of MFN2 protein] (PMID 38523403)
- Poly G inhibits the reaction [Silicon Dioxide results in decreased expression of ND1 protein] (PMID 38523403)
- Poly G inhibits the reaction [Silicon Dioxide results in decreased expression of PPARGC1A mRNA] (PMID 38523403)
- Poly G inhibits the reaction [Silicon Dioxide results in decreased expression of PPARGC1A protein] (PMID 38523403)
- [Poly G co-treated with Silicon Dioxide] results in decreased expression of PRKN mRNA (PMID 38523403)
- Poly G inhibits the reaction [Silicon Dioxide results in decreased expression of SDHA protein] (PMID 38523403)
- [Poly G co-treated with Silicon Dioxide] results in increased expression of TFAM protein (PMID 38523403)
- Poly G inhibits the reaction [Particulate Matter results in increased expression of VIM mRNA] (PMID 30391304)
- Poly G inhibits the reaction [Particulate Matter results in increased expression of VIM protein] (PMID 30391304)
- Poly G inhibits the reaction [Silicon Dioxide results in increased expression of VIM mRNA] (PMID 30391304, 31028789)
- Poly G inhibits the reaction [Silicon Dioxide results in increased expression of VIM protein] (PMID 30391304, 31028789)

Effects on cell and tissue processes:
- Poly G inhibits the reaction [[Silicon Dioxide affects ATP metabolic process] which results in decreased abundance of Adenosine Triphosphate], in Lung (PMID 38523403)
- Poly G inhibits the reaction [Particulate Matter results in increased collagen biosynthetic process], in Lung (PMID 30391304)
- Poly G inhibits the reaction [Silicon Dioxide results in increased collagen biosynthetic process], in Lung (PMID 30391304)
- Poly G inhibits the reaction [Particulate Matter results in increased collagen fibril organization], in Lung, Bronchi (PMID 30391304)
- Poly G inhibits the reaction [Silicon Dioxide results in increased collagen fibril organization], in Lung, Bronchi (PMID 30391304)
- Poly G inhibits the reaction [Silicon Dioxide results in increased collagen fibril organization], in Lung, Mesoderm (PMID 31028789)
- Poly G inhibits the reaction [Particulate Matter results in increased leukocyte migration involved in inflammatory response], in Lung (PMID 30391304)
- Poly G inhibits the reaction [Silicon Dioxide results in increased leukocyte migration involved in inflammatory response], in Lung (PMID 30391304, 31028789)
- Poly G inhibits the reaction [[Silicon Dioxide results in decreased mitochondrion organization] which results in increased vacuole organization], in Pulmonary Alveoli, Macrophages, Mitochondria (PMID 38523403)
- Poly G inhibits the reaction [[Silicon Dioxide results in increased reactive oxygen species metabolic process] which results in increased abundance of Reactive Oxygen Species], in Lung (PMID 38523403)
